NK cell defects
KEGG disease H00090
Also called: Immunodeficiency-20 (IMD20)
Category: Primary immunodeficiency

A patient with a mutation in CD16, also known as FcgRIIIa, has been identified. He was a 3-year-old boy, and suffered from recurrent viral respiratory tract infections since birth. CD16 is part of the FcgRIII found on NK cells as well as macrophages and some T cells. The receptor allows NK cells to phagocytose organisms or cells coated with IgG in the absence of MHC (antibody-dependent cellular cytotoxicity). The mutation disrupts NK cell function and is associated with NK cytopenia. The patient also had severe clinical problems after BCG vaccination.

Genes:
FCGR3A (Fc gamma receptor IIIa)

Pathways:
Natural killer cell mediated cytotoxicity (hsa04650)

Parent group:
Disorders of innate immunity
Primary immunodeficiency disease

Classification:
Human diseases in ICD-11 classification > 04 Diseases of the immune system > Primary immunodeficiencies > 4A00  Primary immunodeficiencies due to disorders of innate immunity

Cross-references:
ICD-11: 4A00.3
OMIM: 615707

References:
Kumar A et al. Current perspectives on primary immunodeficiency diseases. Clin Dev Immunol 13:223-59 (2006) doi:10.1080/17402520600800705
de Vries E et al. Identification of an unusual Fc gamma receptor IIIa (CD16) on natural killer cells in a patient with recurrent infections. Blood 88:3022-7 (1996) PMID:8874200
